One subsystem of Ankrah2021 - Genome scale metabolic model of Drosophila gut microbe Lactobacillus plantarum (BioModels MODEL2002040006), a genome-scale metabolic model of Lactiplantibacillus plantarum: 2 reactions and 2 genes.

- 1,4-Dihydroxy-2-naphthoate + H+ + all-trans-Octaprenyl diphosphate => 2-Demethylmenaquinol 8 + CO2 + Diphosphate in the cytoplasm. 1,4-dihydroxy-2-naphthoate octaprenyltransferase (EC 2.5.1.74), encoded by LpDm1_2800.
- 2-Demethylmenaquinol 8 + S-Adenosyl-L-methionine => S-Adenosyl-L-homocysteine + H+ + Menaquinol 8 in the cytoplasm. S-adenosylmethione:2-demthylmenaquinole methyltransferase (menaquinone 8) (EC 2.1.1.163, 1.6.5.2), encoded by LpDm1_2056.

Genes: LpDm1_2056, LpDm1_2800

Subsystem: Ubiquinone and other terpenoid-quinone biosynthesis